Cold plasma technique in controlling mycotoxins [29] (reprinted with permission, copyright © 2025 Elsevier B
Advances in Atmospheric Cold Plasma Technology for Plant-Based Food Safety, Functionality, and Quality Implications. Siyao Liu, et al. Foods. 2025 Sep;14(17). PMC12428716, F3

Cold plasma technique in controlling mycotoxins [29] (reprinted with permission, copyright © 2025 Elsevier B.V.) and degradation pathways of aflatoxin (AFB1) [30,122,127,128] (reprinted with permission from ref. [30], copyright © 2025 Informa UK Limited)
